Diagram of mechanistic treatment used in OMPBioM
Dynamic periplasmic chaperone reservoir facilitates biogenesis of outer membrane proteins. Shawn M. Costello, et al. Proc Natl Acad Sci U S A. 2016 Aug 16;113(33):E4794-E4800. PMC4995976, F1

Diagram of mechanistic treatment used in OMPBioM. The downward vertical arrow at the top of the figure indicates uOMP synthesis and translocation. Nascent uOMP (U) can interact with itself through the aggregation pathway (purple), bind to chaperone (red) before folding into its native state (N), or be degraded (orange). Chaperones enter the system as monomers before undergoing oligomerization into a binding-competent oligomerization state indicated by subscript (blue). All species are subject to a rate of dilution (gray). Chaperones are regenerated upon uOMP folding or unbinding. Folding pathways that are assumed to be accelerated by BAM are shown (green). For more information of this mechanistic treatment see .

Text mining of the figure suggests these Homo sapiens genes: SKP1, SKP2, SMC3, BCR
